L-phenylalanine,NADPH:oxygen oxidoreductase (N-hydroxylating)
KEGG reaction R09578

Equation
L-Phenylalanine + 2 Oxygen + 2 [Reduced NADPH---hemoprotein reductase] <=> (E)-Phenylacetaldoxime + 2 [Oxidized NADPH---hemoprotein reductase] + CO2 + 3 H2O

Compounds
H2O (C00001, H2O)
Oxygen (C00007, O2)
CO2 (C00011, CO2)
L-Phenylalanine (C00079, C9H11NO2)
[Reduced NADPH---hemoprotein reductase] (C03024)
[Oxidized NADPH---hemoprotein reductase] (C03161)
(E)-Phenylacetaldoxime (C19714, C8H9NO)

Substrate-product pairs
NADPH / NADP+ (RC00001)
L-Phenylalanine / (E)-Phenylacetaldoxime (RC02295)

Pathways
Glucosinolate biosynthesis (map00966)
Biosynthesis of secondary metabolites (map01110)
2-Oxocarboxylic acid metabolism (map01210)

Enzymes
phenylalanine N-monooxygenase (EC 1.14.14.40)

Orthologs
phenylalanine N-monooxygenase (CYP79A2, K12153): Arabidopsis CYP79A2, CYP79A3P

Comment
three-step reaction (see R09579+R09580+R09581)
